Organism: Clostridium botulinum (strain Eklund 17B / Type B)

Sub-pathway: (S)-dihydroorotate from bicarbonate
Step 1 of 3: Carbamoyl phosphate synthase large chain, gene carB (CLL_A0071), UniProt B2THH3, EC 6.3.4.16, 6.3.5.5
  hydrogencarbonate + L-glutamine + 2 ATP + H2O = carbamoyl phosphate + L-glutamate + 2 ADP + phosphate + 2 H(+) [RHEA:18633]
  hydrogencarbonate + NH4(+) + 2 ATP = carbamoyl phosphate + 2 ADP + phosphate + 2 H(+) [RHEA:18029]
  Cofactors: Mg(2+), Mn(2+)
  Evidence for the pathway: by sequence model
Step 2 of 3: Aspartate carbamoyltransferase catalytic subunit, gene pyrB (CLL_A2581), UniProt B2TNG3, EC 2.1.3.2
  carbamoyl phosphate + L-aspartate = N-carbamoyl-L-aspartate + phosphate + H(+) [RHEA:20013]
  Evidence for the pathway: by sequence model
Step 3 of 3: Dihydroorotase, gene pyrC (CLL_A2579), UniProt B2TNG1, EC 3.5.2.3
  (S)-dihydroorotate + H2O = N-carbamoyl-L-aspartate + H(+) [RHEA:24296]
  Cofactors: Zn(2+)
  Evidence for the pathway: by sequence model

Sub-pathway: UMP from orotate
Step 1 of 2: Orotate phosphoribosyltransferase, gene pyrE (CLL_A2575), UniProt B2TNF7, EC 2.4.2.10
  orotidine 5'-phosphate + diphosphate = orotate + 5-phospho-alpha-D-ribose 1-diphosphate [RHEA:10380]
  Cofactors: Mg(2+)
  Function: Catalyzes the transfer of a ribosyl phosphate group from 5-phosphoribose 1-diphosphate to orotate, leading to the formation of orotidine monophosphate (OMP).
  Evidence for the pathway: by sequence model

Pathway: UMP biosynthesis via de novo pathway (pyrimidine metabolism) in Clostridium botulinum (strain Eklund 17B / Type B).
